Kinetic measurements of one enzymatic reaction
Escherichia coli: penicillin amidase (EC 3.5.1.11).
  forward direction; rate law Michaelis-Menten; pH 7.5, 25 °C; kcat 25 s^-1, Km(Cephalothin) 4.2e-05 M, kcat/Km(Cephalothin) 6e+05 M^-1 s^-1

Reaction: H2O + Cephalothin <-> Thien-2-ylacetate + 7-Aminocephalosporanic acid (SABIO-RK)
MetaNetX Reaction: MNXR129406